L-lysine biosynthesis via DAP pathway in Pseudoalteromonas translucida (strain TAC 125)

Class: Amino-acid biosynthesis

Sub-pathway: (S)-tetrahydrodipicolinate from L-aspartate
Step 4 of 4: 4-hydroxy-tetrahydrodipicolinate reductase, gene dapB (PSHAa1227), UniProt Q3IKQ7, EC 1.17.1.8
  (S)-2,3,4,5-tetrahydrodipicolinate + NAD(+) + H2O = (2S,4S)-4-hydroxy-2,3,4,5-tetrahydrodipicolinate + NADH + H(+) [RHEA:35323]
  (S)-2,3,4,5-tetrahydrodipicolinate + NADP(+) + H2O = (2S,4S)-4-hydroxy-2,3,4,5-tetrahydrodipicolinate + NADPH + H(+) [RHEA:35331]
  Location: Cytoplasm
  Evidence for the pathway: by sequence model

Sub-pathway: LL-2,6-diaminopimelate from (S)-tetrahydrodipicolinate (succinylase route)
Step 1 of 3: 2,3,4,5-tetrahydropyridine-2,6-dicarboxylate N-succinyltransferase, gene dapD (PSHAa2039), UniProt Q3IIZ6, EC 2.3.1.117
  (S)-2,3,4,5-tetrahydrodipicolinate + succinyl-CoA + H2O = (S)-2-succinylamino-6-oxoheptanedioate + CoA [RHEA:17325]
  Location: Cytoplasm
  Evidence for the pathway: by sequence model
Step 3 of 3: Succinyl-diaminopimelate desuccinylase, gene dapE (PSHAa1331), UniProt Q3IL20, EC 3.5.1.18
  N-succinyl-(2S,6S)-2,6-diaminopimelate + H2O = (2S,6S)-2,6-diaminopimelate + succinate [RHEA:22608]
  Cofactors: Zn(2+), Co(2+)
  Evidence for the pathway: by sequence model

Sub-pathway: DL-2,6-diaminopimelate from LL-2,6-diaminopimelate
Step 1 of 1: Diaminopimelate epimerase, gene dapF (PSHAa0092), UniProt Q3IEW3, EC 5.1.1.7
  (2S,6S)-2,6-diaminopimelate = meso-2,6-diaminopimelate [RHEA:15393]
  Location: Cytoplasm
  Function: Catalyzes the stereoinversion of LL-2,6-diaminopimelate (L,L-DAP) to meso-diaminopimelate (meso-DAP), a precursor of L-lysine and an essential component of the bacterial peptidoglycan.
  Evidence for the pathway: by sequence model
